EC 3.5.1.125: N2-acetyl-L-2,4-diaminobutanoate deacetylase (BRENDA)
Reaction: N2-acetyl-L-2,4-diaminobutanoate + H2O = L-2,4-diaminobutanoate + acetate
Class: Hydrolases > Acting on carbon-nitrogen bonds, other than peptide bonds > In linear amides
Synonyms: doeB, Helo_3664, N-alpha-acetyl-L-2,4-diaminobutyric acid deacetylase
MetaCyc pathways: ectoine degradation

Schwibbert, K.; Marin-Sanguino, A.; Bagyan, I.; Heidrich, G.; Lentzen, G.; Seitz, H.; Rampp, M.; Schuster, S.C.; Klenk, H.P.; Pfeiffer, F.; Oesterhelt, D.; Kunte, H.J. A blueprint of ectoine metabolism from the genome of the industrial producer Halomonas elongata DSM 2581 T (2011), Environ. Microbiol., 13, 1973-1994.
Organisms: Halomonas elongata, Halomonas elongata DSM 2581
Protein: doeB (E1V7W0) [Halomonas elongata, Halomonas elongata DSM 2581]
Substrates and products: N2-acetyl-L-2,4-diaminobutanoate + H2O -> L-2,4-diaminobutanoate + acetate [Halomonas elongata, Halomonas elongata DSM 2581]
Function: physiological function (the degradation of ectoine proceeds via hydrolysis of ectoine by DoeA to Nalpha-acetyl-L-2,4-diaminobutanoate, followed by deacetylation to diaminobutanoate by DoeB and a transaminase reaction by DoeD leading to aspartate-semialdehyde. Deletion of doeB result in a mutant that cannot utilize ectoine as carbon and nitrogen source. Nalpha-acetyl-L-2,4-diaminobutanoate accumulates as the predominant amino-reactive solute in the mutant while no Nalpha-acetyl-L-2,4-diaminobutanoate is detectable in the wild type) [Halomonas elongata]
Subunits: x * 36600, calculated [Halomonas elongata]
Molecular weight: 36600 Da (x * 36600, calculated) [Halomonas elongata]
pI: 4.6 (calculated) [Halomonas elongata]
Names used: doeB [Halomonas elongata]; Helo_3664 [Halomonas elongata]; N-alpha-acetyl-L-2,4-diaminobutyric acid deacetylase [Halomonas elongata]